Molybdopterin biosynthesis: steps and enzymes across species

Class: Cofactor biosynthesis. Curated in 492 organisms.

Members:
- Cyclic pyranopterin monophosphate synthase (EC 4.6.1.17), 329 proteins: (8S)-3',8-cyclo-7,8-dihydroguanosine 5'-triphosphate = cyclic pyranopterin phosphate + diphosphate
- GTP 3',8-cyclase (EC 4.1.99.22), 225 proteins: GTP + AH2 + S-adenosyl-L-methionine = (8S)-3',8-cyclo-7,8-dihydroguanosine 5'-triphosphate + 5'-deoxyadenosine + L-methionine + A + H(+)
- Molybdopterin synthase catalytic subunit (EC 2.8.1.12), 73 proteins: 2 [molybdopterin-synthase sulfur-carrier protein]-C-terminal-Gly-aminoethanethioate + cyclic pyranopterin phosphate + H2O = molybdopterin + 2 [molybdopterin-synthase sulfur-carrier protein]-C-terminal Gly-Gly + 2 H(+)
- Probable GTP 3',8-cyclase (EC 4.1.99.22), 35 proteins: GTP + AH2 + S-adenosyl-L-methionine = (8S)-3',8-cyclo-7,8-dihydroguanosine 5'-triphosphate + 5'-deoxyadenosine + L-methionine + A + H(+)
- Molybdopterin synthase sulfur carrier subunit, 30 proteins
- Molybdenum cofactor sulfurase (EC 2.8.1.9), 27 proteins: Mo-molybdopterin + L-cysteine + AH2 = thio-Mo-molybdopterin + L-alanine + A + H2O
- Probable cyclic pyranopterin monophosphate synthase (EC 4.6.1.17), 25 proteins: (8S)-3',8-cyclo-7,8-dihydroguanosine 5'-triphosphate = cyclic pyranopterin phosphate + diphosphate
- Adenylyltransferase and sulfurtransferase MOCS3 (EC 2.7.7.80, 2.8.1.11), 23 proteins: [molybdopterin-synthase sulfur-carrier protein]-C-terminal Gly-Gly + ATP + H(+) = [molybdopterin-synthase sulfur-carrier protein]-C-terminal Gly-Gly-AMP + diphosphate; [molybdopterin-synthase sulfur-carrier protein]-C-terminal Gly-Gly-AMP + S-sulfanyl-L-cysteinyl-[cysteine desulfurase] + AH2 = [molybdopterin-synthase sulfur-carrier protein]-C-terminal-Gly-aminoethanethioate + L-cysteinyl-[cysteine desulfurase] + A + AMP + 2 H(+)
- Molybdenum cofactor biosynthesis protein B, 15 proteins
- Molybdopterin molybdenumtransferase (EC 2.10.1.1), 15 proteins: adenylyl-molybdopterin + molybdate = Mo-molybdopterin + AMP + H(+)
- Adenylyltransferase and sulfurtransferase uba4 (EC 2.7.7.80, 2.8.1.11), 8 proteins: [molybdopterin-synthase sulfur-carrier protein]-C-terminal Gly-Gly + ATP + H(+) = [molybdopterin-synthase sulfur-carrier protein]-C-terminal Gly-Gly-AMP + diphosphate; [molybdopterin-synthase sulfur-carrier protein]-C-terminal Gly-Gly-AMP + S-sulfanyl-L-cysteinyl-[cysteine desulfurase] + AH2 = [molybdopterin-synthase sulfur-carrier protein]-C-terminal-Gly-aminoethanethioate + L-cysteinyl-[cysteine desulfurase] + A + AMP + 2 H(+)
- Molybdenum cofactor biosynthesis protein 1 (EC 4.1.99.22, 4.6.1.17), 6 proteins: GTP + AH2 + S-adenosyl-L-methionine = (8S)-3',8-cyclo-7,8-dihydroguanosine 5'-triphosphate + 5'-deoxyadenosine + L-methionine + A + H(+); (8S)-3',8-cyclo-7,8-dihydroguanosine 5'-triphosphate = cyclic pyranopterin phosphate + diphosphate
- Gephyrin (EC 2.7.7.75, 2.10.1.1), 6 proteins: molybdopterin + ATP + H(+) = adenylyl-molybdopterin + diphosphate; adenylyl-molybdopterin + molybdate = Mo-molybdopterin + AMP + H(+)
- Molybdopterin adenylyltransferase (EC 2.7.7.75), 6 proteins: molybdopterin + ATP + H(+) = adenylyl-molybdopterin + diphosphate
- GTP 3',8-cyclase 1 (EC 4.1.99.22), 4 proteins: GTP + AH2 + S-adenosyl-L-methionine = (8S)-3',8-cyclo-7,8-dihydroguanosine 5'-triphosphate + 5'-deoxyadenosine + L-methionine + A + H(+)
- GTP 3',8-cyclase 2 (EC 4.1.99.22), 4 proteins: GTP + AH2 + S-adenosyl-L-methionine = (8S)-3',8-cyclo-7,8-dihydroguanosine 5'-triphosphate + 5'-deoxyadenosine + L-methionine + A + H(+)
- Molybdopterin-synthase adenylyltransferase (EC 2.7.7.80), 4 proteins: [molybdopterin-synthase sulfur-carrier protein]-C-terminal Gly-Gly + ATP + H(+) = [molybdopterin-synthase sulfur-carrier protein]-C-terminal Gly-Gly-AMP + diphosphate
- Molybdopterin synthase catalytic subunit 1 (EC 2.8.1.12), 3 proteins: 2 [molybdopterin-synthase sulfur-carrier protein]-C-terminal-Gly-aminoethanethioate + cyclic pyranopterin phosphate + H2O = molybdopterin + 2 [molybdopterin-synthase sulfur-carrier protein]-C-terminal Gly-Gly + 2 H(+)
- Molybdopterin synthase catalytic subunit 2 (EC 2.8.1.12), 3 proteins: 2 [molybdopterin-synthase sulfur-carrier protein]-C-terminal-Gly-aminoethanethioate + cyclic pyranopterin phosphate + H2O = molybdopterin + 2 [molybdopterin-synthase sulfur-carrier protein]-C-terminal Gly-Gly + 2 H(+)
- Cyclic pyranopterin monophosphate synthase 1 (EC 4.6.1.17), 3 proteins: (8S)-3',8-cyclo-7,8-dihydroguanosine 5'-triphosphate = cyclic pyranopterin phosphate + diphosphate
- Cyclic pyranopterin monophosphate synthase 2 (EC 4.6.1.17), 3 proteins: (8S)-3',8-cyclo-7,8-dihydroguanosine 5'-triphosphate = cyclic pyranopterin phosphate + diphosphate
- Cyclic pyranopterin monophosphate synthase 3 (EC 4.6.1.17), 3 proteins: (8S)-3',8-cyclo-7,8-dihydroguanosine 5'-triphosphate = cyclic pyranopterin phosphate + diphosphate
- Probable molybdopterin-synthase adenylyltransferase (EC 2.7.7.80), 3 proteins: [molybdopterin-synthase sulfur-carrier protein]-C-terminal Gly-Gly + ATP + H(+) = [molybdopterin-synthase sulfur-carrier protein]-C-terminal Gly-Gly-AMP + diphosphate
- GTP 3',8-cyclase 3 (EC 4.1.99.22), 2 proteins: GTP + AH2 + S-adenosyl-L-methionine = (8S)-3',8-cyclo-7,8-dihydroguanosine 5'-triphosphate + 5'-deoxyadenosine + L-methionine + A + H(+)
- Molybdopterin molybdenumtransferase 2 (EC 2.10.1.1), 2 proteins: adenylyl-molybdopterin + molybdate = Mo-molybdopterin + AMP + H(+)
- Molybdopterin molybdenumtransferase 1 (EC 2.10.1.1), 2 proteins: adenylyl-molybdopterin + molybdate = Mo-molybdopterin + AMP + H(+)
- Molybdenum cofactor biosynthesis bifunctional protein (EC 4.6.1.17), 2 proteins: (8S)-3',8-cyclo-7,8-dihydroguanosine 5'-triphosphate = cyclic pyranopterin phosphate + diphosphate
- Adenylyltransferase and sulfurtransferase MOCS3-1 (EC 2.7.7.80, 2.8.1.11), 2 proteins: [molybdopterin-synthase sulfur-carrier protein]-C-terminal Gly-Gly + ATP + H(+) = [molybdopterin-synthase sulfur-carrier protein]-C-terminal Gly-Gly-AMP + diphosphate; [molybdopterin-synthase sulfur-carrier protein]-C-terminal Gly-Gly-AMP + S-sulfanyl-L-cysteinyl-[cysteine desulfurase] + AH2 = [molybdopterin-synthase sulfur-carrier protein]-C-terminal-Gly-aminoethanethioate + L-cysteinyl-[cysteine desulfurase] + A + AMP + 2 H(+)
- Adenylyltransferase and sulfurtransferase MOCS3-2 (EC 2.7.7.80, 2.8.1.11), 2 proteins: [molybdopterin-synthase sulfur-carrier protein]-C-terminal Gly-Gly + ATP + H(+) = [molybdopterin-synthase sulfur-carrier protein]-C-terminal Gly-Gly-AMP + diphosphate; [molybdopterin-synthase sulfur-carrier protein]-C-terminal Gly-Gly-AMP + S-sulfanyl-L-cysteinyl-[cysteine desulfurase] + AH2 = [molybdopterin-synthase sulfur-carrier protein]-C-terminal-Gly-aminoethanethioate + L-cysteinyl-[cysteine desulfurase] + A + AMP + 2 H(+)
- ABC transporter B family member 25, mitochondrial, 1 protein
- Molybdopterin biosynthesis protein CNX1 (EC 2.10.1.1, 2.7.7.75), 1 protein: adenylyl-molybdopterin + molybdate = Mo-molybdopterin + AMP + H(+); molybdopterin + ATP + H(+) = adenylyl-molybdopterin + diphosphate
- Molybdenum cofactor synthesis protein cinnamon (EC 2.7.7.75, 2.10.1.1), 1 protein: molybdopterin + ATP + H(+) = adenylyl-molybdopterin + diphosphate; adenylyl-molybdopterin + molybdate = Mo-molybdopterin + AMP + H(+)
- Cysteine desulfurase (EC 2.8.1.7), 1 protein: (sulfur carrier)-H + L-cysteine = (sulfur carrier)-SH + L-alanine
- Putative molybdopterin biosynthesis protein MJ0666, 1 protein
- Putative molybdopterin biosynthesis protein MJ0886, 1 protein
- Probable molybdopterin adenylyltransferase (EC 2.7.7.75), 1 protein: molybdopterin + ATP + H(+) = adenylyl-molybdopterin + diphosphate
- Probable cyclic pyranopterin monophosphate synthase accessory protein, 1 protein
- Molybdenum cofactor biosynthesis bifunctional protein (EC 4.6.1.17, 2.7.7.77), 1 protein: Mo-molybdopterin + GTP + H(+) = Mo-molybdopterin guanine dinucleotide + diphosphate; (8S)-3',8-cyclo-7,8-dihydroguanosine 5'-triphosphate = cyclic pyranopterin phosphate + diphosphate
- Probable molybdopterin synthase (EC 2.8.1.-), 1 protein
- Molybdenum cofactor biosynthesis protein moc-5 (EC 4.1.99.22, 4.6.1.17), 1 protein: GTP + AH2 + S-adenosyl-L-methionine = (8S)-3',8-cyclo-7,8-dihydroguanosine 5'-triphosphate + 5'-deoxyadenosine + L-methionine + A + H(+); (8S)-3',8-cyclo-7,8-dihydroguanosine 5'-triphosphate = cyclic pyranopterin phosphate + diphosphate
- Sulfur carrier protein adenylyltransferase (EC 2.7.7.80, 2.7.7.73, 2.7.7.-), 1 protein: [molybdopterin-synthase sulfur-carrier protein]-C-terminal Gly-Gly + ATP + H(+) = [molybdopterin-synthase sulfur-carrier protein]-C-terminal Gly-Gly-AMP + diphosphate; [ThiS sulfur-carrier protein]-C-terminal Gly-Gly + ATP + H(+) = [ThiS sulfur-carrier protein]-C-terminal Gly-Gly-AMP + diphosphate; [TtuB sulfur-carrier protein]-C-terminal Gly-Gly + ATP + H(+) = [TtuB sulfur-carrier protein]-C-terminal Gly-Gly-AMP + diphosphate
